A drug group

Class
Neuropsychiatric agent
DG01567  GABA-A receptor agonist

This drug group is Remimazolam.
KEGG drug group DG03105

Members
D11788  Remimazolam (USAN/INN)
D10194  Remimazolam besylate (USAN); Remimazolam besilate (JAN)  <JP/US>

Comment
ATC code: N05CD14
